# lycopaoctaene synthase
KEGG ortholog K23152
Symbol: LOS
EC: 2.5.1.148

[Reactions catalysed]
2 Geranylgeranyl diphosphate <=> Diphosphate + Prephytoene diphosphate (R02065)
Prephytoene diphosphate + NADPH + H+ <=> Lycopaoctaene + Diphosphate + NADP+ (R12280)
2 Geranylgeranyl diphosphate + NADPH + H+ <=> Lycopaoctaene + 2 Diphosphate + NADP+ (R12281)

[Functional classification]
KEGG Orthology (KO) > Brite Hierarchies > Protein families: metabolism > Prenyltransferases
Enzymes > 2. Transferases > 2.5  Transferring alkyl or aryl groups, other than methyl groups > 2.5.1  Transferring alkyl or aryl groups, other than methyl groups (only sub-subclass identified to date) > 2.5.1.148  lycopaoctaene synthase
Prenyltransferases > Terpene biosynthesis > Squalene/phytoene synthase

[References]
Thapa HR et al. A squalene synthase-like enzyme initiates production of tetraterpenoid hydrocarbons in Botryococcus braunii Race L. Nat Commun 7:11198 (2016) doi:10.1038/ncomms11198
